Participants:
- dioctanoylglycerol: CHEBI:88066; formula C19H36O5, charge 0; SMILES [1*]OCC(COC(=O)CCCCCCC)O[2*]
- H2O [water]: CHEBI:15377; formula H2O, charge 0; SMILES O
- octanoylglycerol [monooctanoylglycerol]: CHEBI:88070; formula C11H22O4, charge 0; SMILES *OCC(CO)O*
- octanoate: CHEBI:25646; formula C8H15O2, charge -1; SMILES CCCCCCCC(=O)[O-]
- H(+) [hydron]: CHEBI:15378; formula H, charge 1; SMILES [H+]
Reaction SMILES (left to right): [1*]OCC(COC(=O)CCCCCCC)O[2*].[H]O[H]>>*OCC(CO)O*.CCCCCCCC(=O)[O-].[H+]
Status: approved, chemically balanced.

Enzymes curated in Swiss-Prot (1 proteins, 1 organisms):
- Saccharomyces cerevisiae (strain ATCC 204508 / S288c) (Baker's yeast): TGL2, Triacylglycerol lipase 2 (P54857; physiological direction left-to-right; experimental; PMID:19959834, PMID:28119444)

Literature: PMID:19959834

These participants make up RHEA:47880: dioctanoylglycerol + H2O = octanoylglycerol + octanoate + H(+)
